Molybdopterin biosynthesis in Escherichia coli (strain K12 / DH10B)

Class: Cofactor biosynthesis

Member: GTP 3',8-cyclase, gene moaA (ECDH10B_0849), UniProt B1X7B1, EC 4.1.99.22
  GTP + AH2 + S-adenosyl-L-methionine = (8S)-3',8-cyclo-7,8-dihydroguanosine 5'-triphosphate + 5'-deoxyadenosine + L-methionine + A + H(+) [RHEA:49576]
  Cofactors: [4Fe-4S] cluster
  Function: Catalyzes the cyclization of GTP to (8S)-3',8-cyclo-7,8-dihydroguanosine 5'-triphosphate.
  Evidence for the pathway: by sequence model
Member: Cyclic pyranopterin monophosphate synthase, gene moaC (ECDH10B_0851), UniProt B1X7B3, EC 4.6.1.17
  (8S)-3',8-cyclo-7,8-dihydroguanosine 5'-triphosphate = cyclic pyranopterin phosphate + diphosphate [RHEA:49580]
  Evidence for the pathway: by sequence model
